# secondary-alcohol dehydrogenase (coenzyme-F420)
EC 1.1.98.5
Class: Oxidoreductases > Acting on the CH-OH group of donors > With other, known, physiological acceptors
Systematic name: secondary-alcohol:coenzyme F420 oxidoreductase
Also called: F420-dependent alcohol dehydrogenase; secondary alcohol:F420 oxidoreductase; F420-dependent secondary alcohol dehydrogenase

[Reaction]
* R-CHOH-R' + oxidized coenzyme F420 = R-CO-R' + reduced coenzyme F420

[Reactions in KEGG]
* Secondary alcohol + Coenzyme F420 <=> Ketone + Reduced coenzyme F420 (R10574)

[Substrates]
* R-CHOH-R'; oxidized coenzyme F420

[Products]
* R-CO-R'; reduced coenzyme F420

[Comment]
* The enzyme isolated from the methanogenic archaea Methanogenium liminatans catalyses the reversible oxidation of various secondary and cyclic alcohols to the corresponding ketones.

[Orthologs]
* secondary-alcohol dehydrogenase (coenzyme-F420) (adf, K21835)

[History]
* EC 1.1.98.5 created 2013

[References]
* Bleicher K and Winter J. Purification and properties of F420- and NADP(+)-dependent alcohol dehydrogenases of Methanogenium liminatans and Methanobacterium palustre, specific for secondary alcohols. Eur J Biochem 200:43-51 (1991) PMID:1879431
* Aufhammer SW et al. Coenzyme binding in F420-dependent secondary alcohol dehydrogenase, a member of the bacterial luciferase family. Structure 12:361-70 (2004) PMID:15016352
